# Thermocryptoxanthin
KEGG compound C15982

Properties
  Formula: C53H78O7(CH2)n

Reactions
  beta-Cryptoxanthin <=> Thermocryptoxanthin (R07578)
  Thermocryptoxanthin <=> Thermozeaxanthin (R07579)

Pathways
  Carotenoid biosynthesis (map00906)

Comment
  Generic compound in reaction hierarchy
  Thermocryptoxanthin-11 (n=4)
  Thermocryptoxanthin-13 (n=6)
  Thermocryptoxanthin-15 (n=8)

Cross-references
  PubChem: 47205295
  ChEBI: 80226
